Tryptophan metabolism in Mus musculus
Subsystem of iMM1415, a genome-scale metabolic model of Mus musculus. It holds 42 reactions and 43 genes.

reaction | equation | compartment | EC | gene rule | PMID
5HOXINDACTOXm: 5-Hydroxyindoleacetaldehyde:NAD+ oxidoreductase (mito) | 5-Hydroxyindoleacetaldehyde + H2O + Nicotinamide adenine dinucleotide → 5-Hydroxyindoleacetate + 2 H+ + Nicotinamide adenine dinucleotide - reduced | mitochondria | 1.2.1.3 | Aldh4a1 or Aldh1b1 or Aldh4a1 or Aldh2 | -
5HXKYNDCL: 5-Hydroxykynurenamine decarboxy-lyase | 5-Hydroxykynurenine + H+ → 5-Hydroxykynurenamine + CO2 | cytosol | 4.1.1.28 | Ddc | -
5HXKYNOXDA: 5-Hydroxykynurenamine:oxygen oxidoreductase(deaminating)(flavin-containing) | 5-Hydroxykynurenamine + O2 → 4,6-Dihydroxyquinoline + Hydrogen peroxide + Ammonium | cytosol | 1.4.3.4 | Maoa or Maob | -
ACACT1r_copy2: Acetyl-CoA C-acetyltransferase | 2 Acetyl-CoA ⇌ Acetoacetyl-CoA + Coenzyme A | cytosol | 2.3.1.9 | Acat3 | -
ACACT1m: Acetyl CoA C acetyltransferase  mitochondrial | 2 Acetyl-CoA ⇌ Acetoacetyl-CoA + Coenzyme A | mitochondria | 2.3.1.9 | (Hadha and Hadhb) or Acat1 | -
HACD1m: 3-Hydroxybutanoyl-CoA:NAD+ oxidoreductase, mitochondria | Acetoacetyl-CoA + H+ + Nicotinamide adenine dinucleotide - reduced ⇌ (S)-3-Hydroxybutanoyl-CoA + Nicotinamide adenine dinucleotide | mitochondria | 1.1.1.35 | Hsd17b10 or Hadh or (Hadha and Hadhb) | -
ECOAH1m: 3-Hydroxybutanoyl-CoA hydro-lyase, mitochondria | (S)-3-Hydroxybutanoyl-CoA ⇌ Crotonoyl-CoA + H2O | mitochondria | 4.2.1.150, 4.2.1.17, 4.2.1.55 | Auh or (Hadha and Hadhb) or Echs1 | -
GLUTCOADHm: Glutaryl-CoA dehydrogenase (mitochondria) | Flavin adenine dinucleotide oxidized + Glutaryl-CoA mitochondria + H+ → Crotonoyl-CoA + CO2 + Flavin adenine dinucleotide reduced | mitochondria | 1.3.8.6, 1.3.99.7 | Gcdh or Gcdh | -
HACD1x: (S)-3-Hydroxybutanoyl-CoA:NAD oxidoreductase | Acetoacetyl-CoA + H+ + Nicotinamide adenine dinucleotide - reduced ⇌ (S)-3-Hydroxybutanoyl-CoA + Nicotinamide adenine dinucleotide | peroxisome/glyoxysome | 1.1.1.35 | Ehhadh or Hsd17b4 | -
ECOAH1x: (S)-3-Hydroxybutanoyl-CoA hydro-lyase | (S)-3-Hydroxybutanoyl-CoA ⇌ Crotonoyl-CoA + H2O | peroxisome/glyoxysome | 4.2.1.150, 4.2.1.17, 4.2.1.55 | Ech1 or Ehhadh | -
ALDD20xm: Aldehyde dehydrogenase  indole 3 acetaldehyde  NAD   mitochondrial | H2O + Indole 3 acetaldehyde C10H9NO + Nicotinamide adenine dinucleotide → 2 H+ + Indole 3 acetate C10H8NO2 + Nicotinamide adenine dinucleotide - reduced | mitochondria | 1.2.1.3 | Aldh1b1 or Aldh4a1 or Aldh2 or Aldh4a1 | -
LTDCL: L-Tryptophan decarboxy-lyase | H+ + L-Tryptophan → CO2 + Tryptamine cytosol | cytosol | 4.1.1.28 | Ddc | -
TRYPTAOX: Tryptamine:oxygen oxidoreductase(deaminating)(flavin-containing) | H2O + O2 + Tryptamine cytosol → Hydrogen peroxide + Indole 3 acetaldehyde C10H9NO + Ammonium | cytosol | 1.4.3.4, 1.4.3.22, 1.4.3.6, 1.4.3.21, 1.5.3.17, 1.4.3.5 | Maob or Aoc1 or Maoa or Aoc2 or Aoc2 | -
ALDD20x: Aldehyde dehydrogenase (indole-3-acetaldehyde, NAD) | H2O + Indole 3 acetaldehyde C10H9NO + Nicotinamide adenine dinucleotide → 2 H+ + Indole 3 acetate C10H8NO2 + Nicotinamide adenine dinucleotide - reduced | cytosol | 1.2.1.3 | Aldh1a1 or Aldh1a2 or Aldh7a1 or Aldh1a2 or Aldh9a1 or Aldh3a2 or Aldh1a2 | -
MELATN23DOX: Melatonin:oxygen 2,3-dioxygenase (indole-decyclizing) | Melatn c + O2 → Formyl-N-acetyl-5-methoxykynurenamine | cytosol | 1.13.11.52 | Ido1 | -
MELATNOX: Melatonin:NADP oxidoreductase | H+ + Melatn c + Nicotinamide adenine dinucleotide phosphate - reduced + O2 → 6hoxmelatn c + H2O + Nicotinamide adenine dinucleotide phosphate | cytosol | - | Cyp2c54 or Cyp1a1 or Cyp1b1 or Cyp1a2 | -
TRPHYDRO2: L-Tryptophan,tetrahydrobiopterin:oxygen oxidoreductase (5-hydroxylating) | O2 + Tetrahydrobiopterin + L-Tryptophan → 5-Hydroxy-L-tryptophan + Tetrahydrobiopterin-4a-carbinolamine | cytosol | - | Tph1 or Tph2 | -
5HLTDL: 5-Hydroxy-L-tryptophan decarboxy-lyase | 5-Hydroxy-L-tryptophan + H+ → CO2 + Serotonin | cytosol | 4.1.1.28 | Ddc | -
5HOXINOXDA: 5-Hydroxytryptamine:oxygen oxidoreductase(deaminating)(flavin-containing) | H2O + O2 + Serotonin → 5-Hydroxyindoleacetaldehyde + Hydrogen peroxide + Ammonium | cytosol | 1.4.3.4, 1.4.3.22, 1.4.3.21 | Maoa or Maob | -
5HOXINDACTO2OX: 5-Hydroxyindoleacetaldehyde:oxygen oxidoreductase | 5-Hydroxyindoleacetaldehyde + H2O + O2 → 5-Hydroxyindoleacetate + Hydrogen peroxide + H+ | cytosol | 1.2.3.1 | Aox1 | -
5HOXINDACTOX: 5-Hydroxyindoleacetaldehyde:NAD+ oxidoreductase | 5-Hydroxyindoleacetaldehyde + H2O + Nicotinamide adenine dinucleotide → 5-Hydroxyindoleacetate + 2 H+ + Nicotinamide adenine dinucleotide - reduced | cytosol | 1.2.1.3 | Aldh7a1 or Aldh1a2 or Aldh1a1 or Aldh1a2 or Aldh9a1 or Aldh1a2 or Aldh3a2 | -
SRTN23OX: 5-Hydroxytryptamine:oxygen 2,3-dioxygenase (indole-decyclizing) | O2 + Serotonin → Formyl-5-hydroxykynurenamine | cytosol | 1.13.11.52 | Ido1 | -
SRTNACT: Acetyl-CoA:aralkylamine N-acetyltransferase | Acetyl-CoA + Serotonin → N-Acetylserotonin + Coenzyme A + H+ | cytosol | 2.3.1.87 | Aanat | -
SRTNMTX: S-Adenosyl-L-methionine:amine N-methyltransferase (srtn) | S-Adenosyl-L-methionine + Serotonin → S-Adenosyl-L-homocysteine + H+ + N-Methylserotonin | cytosol | 2.1.1.49 | Inmt | -
5HTRPDOX: 5-Hydroxy-L-tryptophan:oxygen 2,3-dioxygenase (indole-decyclizing) | 5-Hydroxy-L-tryptophan + O2 → 5-Hydroxy-N-formylkynurenine | cytosol | 1.13.11.52 | Ido1 | -
TRPO2: L Tryptophanoxygen 2 3 oxidoreductase  decyclizing | O2 + L-Tryptophan → L Formylkynurenine C11H12N2O4 | cytosol | 1.13.11.52, 1.13.11.11 | Tdo2 | -
FKYNH: N Formyl L kynurenine amidohydrolase | L Formylkynurenine C11H12N2O4 + H2O → L Kynurenine C10H12N2O3 + Formate + H+ | cytosol | 3.5.1.9 | - | -
KYN: Kynureninase | L Kynurenine C10H12N2O3 + H2O → L-Alanine + Anthranilate + H+ | cytosol | 3.7.1.3 | Kynu | -
KYN3OX: Kynurenine 3 monooxygenase | L Kynurenine C10H12N2O3 + H+ + Nicotinamide adenine dinucleotide phosphate - reduced + O2 → H2O + 3 Hydroxy L kynurenine C10H12N2O4 + Nicotinamide adenine dinucleotide phosphate | cytosol | 1.14.13.9 | Kmo | -
3HKYNAKGAT: 3-Hydroxy-L-kynurenine:2-oxoglutarate aminotransferase | 2-Oxoglutarate + 3 Hydroxy L kynurenine C10H12N2O4 → 4-(2-Amino-3-hydroxyphenyl)-2,4-dioxobutanoate + L-Glutamate | cytosol | 2.6.1.7 | Aadat or Kyat1 or Aadat | -
3HXKYNDCL: 3-Hydroxykynurenamine decarboxy-lyase | 3 Hydroxy L kynurenine C10H12N2O4 + H+ → 3-Hydroxykynurenamine + CO2 | cytosol | 4.1.1.- | Ddc | -
3HXKYNOXDA: 3-Hydroxykynurenamine:oxygen oxidoreductase(deaminating)(flavin-containing) | 3-Hydroxykynurenamine + O2 → 4,8-Dihydroxyquinoline + Hydrogen peroxide + Ammonium | cytosol | 1.4.3.4 | Maoa or Maob | -
HKYNH: 3 Hydroxy L kynurenine hydrolase | H2O + 3 Hydroxy L kynurenine C10H12N2O4 → 3 Hydroxyanthranilate C7H7NO3 + L-Alanine | cytosol | 3.7.1.3 | Kynu | -
3HAO: 3 hydroxyanthranilate 3 4 dioxygenase | 3 Hydroxyanthranilate C7H7NO3 + O2 → 2 Amino 3 carboxymuconate semialdehyde C7H6NO5 + H+ | cytosol | 1.13.11.6 | Haao | -
PCLAD: Picolinic acid decarboxylase | 2 Amino 3 carboxymuconate semialdehyde C7H6NO5 + H+ → 2-Aminomuconate 6-semialdehyde + CO2 | cytosol | 4.1.1.45 | Acmsd | -
AM6SAD: Aminomuconate-semialdehyde dehydrogenase | 2-Aminomuconate 6-semialdehyde + H2O + Nicotinamide adenine dinucleotide → 2-Aminomuconate + 2 H+ + Nicotinamide adenine dinucleotide - reduced | cytosol | 1.2.1.32 | - | -
AMCOXO: 2-aminomuconate reductase | 2-Aminomuconate + H2O + H+ + Nicotinamide adenine dinucleotide phosphate - reduced → 2 Oxoadipate C6H6O5 + Nicotinamide adenine dinucleotide phosphate + Ammonium | cytosol | 1.5.1.- | - | -
2OXOADPTm: 2-oxoadipate shuttle (cytosol/mitochondria) | 2 Oxoadipate C6H6O5 [cytosol] + 2-Oxoglutarate [mitochondria] ⇌ 2 Oxoadipate C6H6O5 [mitochondria] + 2-Oxoglutarate [cytosol] | several | - | Slc25a21 | -
KYNAKGAT: L-Kynurenine:2-oxoglutarate aminotransferase | L Kynurenine C10H12N2O3 + 2-Oxoglutarate → 4-(2-Aminophenyl)-2,4-dioxobutanoate + L-Glutamate | cytosol | 2.6.1.7 | Aadat or Kyat1 or Aadat | -
KYNATESYN: 4-(2-Aminophenyl)-2,4-dioxobutanoate dehydratase | 4-(2-Aminophenyl)-2,4-dioxobutanoate → H2O + 4-Hydroxy-2-quinolinecarboxylic acid | cytosol | - | - | -
QUILSYN: Quinolinate Synthase  Eukaryotic | 2 Amino 3 carboxymuconate semialdehyde C7H6NO5 → H2O + H+ + Quinolinate | cytosol | - | - | -
LFORKYNHYD: L-Formylkynurenine hydrolase | L Formylkynurenine C11H12N2O4 + H2O → L-Alanine + H+ + N-Formylanthranilate | cytosol | 3.7.1.3 | Kynu | -